Nlrp3: innate immunity interactions
Curated in InnateDB. Organism: Mus musculus.

- Cflar physically associates with Nlrp3 (physical association). anti bait coimmunoprecipitation, macrophage, bone marrow, PMID 24270411
- Nlrp3 and Pycard physically associate with Lrrfip2 (physical association). anti bait coimmunoprecipitation, peritoneal macrophage, peritoneum, PMID 23942110
- Nlrp3 and Pycard physically associate with Lrrfip2 (physical association). anti tag coimmunoprecipitation, epithelial cell, kidney cell line, PMID 23942110
- Nlrp3 physically associates with Casp1 (physical association). anti bait coimmunoprecipitation, blood, PMID 23994575
- Nlrp3 physically associates with Lrrfip2 (physical association). anti tag coimmunoprecipitation, epithelial cell, kidney cell line, PMID 23942110
- Nlrp3 physically associates with Pycard (physical association). anti bait coimmunoprecipitation, blood, PMID 23994575
- Nlrp3 physically associates with Txnip (physical association). anti bait coimmunoprecipitation, blood, PMID 23994575
- Nlrp3, Pycard and Casp1 physically associate with Flii (physical association). anti bait coimmunoprecipitation, peritoneal macrophage, peritoneum, PMID 23942110
- Sqstm1 physically associates with Nlrp3 (physical association). coimmunoprecipitation, fibroblast, adipose tissue, PMID 24374573
- Sqstm1 physically associates with Nlrp3 (physical association). coimmunoprecipitation, macrophage, peritoneal macrophage, PMID 24374573